Organism: Homo sapiens

Regulation collected from pathway and interaction resources:
1. ACVR1B (Activin receptor type-1B) acts on [this gene product] [CellCall, DIP, HINT, HPMR, HPRD, PhosphoPoint, SPIKE; PMID 7890768, 9605406, 22267736, 35005539, 8167568, 8397373, 16189514]
2. ACVR2A (Activin receptor type-2A) acts on [this gene product] [BioGRID, CellCall, DIP, HINT, HPMR, HPRD, PhosphoPoint; PMID 10746731, 24018044, 9605406, 35643319, 8389764, 12466190, 11266516]
3. FST (Follistatin) inhibits [this gene product] [BioGRID, CellChatDB-cofactors, HINT, HPRD, KEGG, SIGNOR, Wang; PMID 16198295, 17409095, 22267736, 7887917, 22037168, 24627466]
4. ACVR2B (Activin receptor type-2B) acts on [this gene product] [CellCall, HINT, HPRD, PhosphoPoint; PMID 20860622, 22267736, 35005539, 9202237]
5. ACVR1 (Activin receptor type-1) acts on [this gene product] [HPRD, PhosphoPoint, SPIKE; PMID 11266516, 16189514]
6. Signalling regulators without a cited paper, each activates [this gene product]: ABL1, BMP4, EPO, ETV6, GSTP1, HSF2, INHBE, MYC, TGFB1, THPO, TIMP1, TRIM24 [Wang]
7. Signalling regulators without a cited paper, each inhibits [this gene product]: ESR1, HOXA10, NCKAP1L, NME1, NUDT6, PSMD10, SPI1, TFRC [Wang]
8. MYCN (N-myc proto-oncogene protein) represses transcription of [this gene product] [ExTRI, NTNU.Curated; PMID 10949669, 10969812]
9. HIF1A (Hypoxia-inducible factor 1-alpha) regulates transcription of [this gene product] [PAZAR, ReMap, DoRothEA confidence B; PMID 21447827]
10. IRX1 (Iroquois-class homeodomain protein IRX-1) induces transcription of [this gene product] [SIGNOR; PMID 20440264]
11. hsa-miR-130b* targets the mRNA of [this gene product] [miRTarBase; PMID 37097749]
12. Binding partners, no direction known: FSTL3 [HINT, HPRD; PMID 18768470, 11459787]; INHA [HPRD, SPIKE; PMID 11134153, 16189514]; [this gene product] [HINT, HPRD, InnateDB; PMID 11134153, 12660162, 15304227, 16198295, 16482217, 17409095, 18768470, 27373274, 35643319, 9843440]

Intercellular roles and location: extracellular, intracellular, ligand, ligand regulator, secreted
SIGNOR pathways: Multiple sclerosis
SignaLink pathways: TGF

Target: INHBA
Identifier: P08476
Protein name: Inhibin beta A chain